Predictive Phosphorylation Signature of Lung Cancer
A Predictive Phosphorylation Signature of Lung Cancer. Chang-Jiun Wu, et al. PLoS One. 2009;4(11):e7994. PMC2777383, F1

Pink indicates higher phosphorylation in tumor samples, while green indicates higher phosphorylation in normal tissue samples. Yellow nodes were observed to be phosphorylated, however did not change significantly in the two types. Gray nodes were not observed in the analysis. A red arrow (or edge) relates a kinase to its target, green edges indicate a phosphatase and its target. Blue edges indicate activation, which may not be direct. Finally, a diamond shape on the end of an edge indicates phosphorylation, while a circle indicates an inhibition of phosphorylation. Arrowheads indicate activation, which may be indirect.

Text mining of the figure suggests these Homo sapiens genes: EGFR, PXN, GJA1, PDGFRB, SRC, GRB2, STAT3, GAB1, CRK, EPS8, CASP9, BAD, MTOR, MYC, JUN
